WDR24 (WD repeat domain 24)
Signalling relations curated in SPIKE. Organism: Homo sapiens.

Interacts with: APPBP2 (IP) [PMID 16189514]